Mxi1 (MAX interactor 1, dimerization protein)
Mus musculus, TRRUST v2

Content: regulatory links found by sentence-based text mining and checked by hand

Repressed targets (2):
- Igfbp3 (insulin-like growth factor binding protein 3): PMID 22008548
- Myc (Myc proto-oncogene, bHLH transcription factor): PMID 14716294, 9872993

Targets, direction not stated (1):
- Ift20 (intraflagellar transport 20): PMID 23316056
